Dinoprostone
Gallus gallus, Comparative Toxicogenomics Database, MeSH D015232

Interactions in context:
- Nanotubes, Carbon promotes the reaction [OVAL protein results in increased abundance of Dinoprostone] (PMID 23642096)
- OVAL protein results in increased abundance of Dinoprostone (PMID 23642096)
